Relations of Homo sapiens CACNA1C in Comparative Toxicogenomics Database, through Pathway Commons
Gene-to-gene relations here were derived automatically, often by joining two papers through a shared chemical. They need not mean that one gene acts on the other.

CACNA1C has its state changed by ADRA2A [PMID 17680988]; ADRA2B [PMID 17680988]; ADRA2C [PMID 17680988]; AKAP13 [PMID 24701590]; APP; BDNF; BMAL1 [PMID 29061316]; CXCL2; EGF; GDNF [PMID 36565944]; NTF3 [PMID 31676349]; OSM; PRKAA1 [PMID 25575725]; PRKAA2 [PMID 25575725]; PTEN [PMID 12807996]; RPS6KA1 [PMID 16280361]; RPS6KA3 [PMID 16280361]; TNF; VEGFA.
CACNA1C is affected by (+)-epicatechin-3-O-gallate [PMID 29061316]; (-)-anisomycin [PMID 12660819]; (-)-epigallocatechin 3-gallate [PMID 29061316]; (R)-adrenaline; 1,1,1-Trichloro-2-(o-chlorophenyl)-2-(p-chlorophenyl)ethane [PMID 20678559]; 1,1-bis(2-aminoethyl)-2-hydroxy-3-oxotriazane [PMID 19238344]; 1-bromopropane [PMID 19189864]; 2-(2-amino-3-methoxyphenyl)chromen-4-one [PMID 15466214, 15608143, 18001288, 28601556, 31790661]; 3,3',5,5'-tetrabromobisphenol A [PMID 35321852]; 3-isobutyl-1-methyl-7H-xanthine [PMID 29179997]; 4,4'-sulfonyldiphenol [PMID 33749030]; 4-(N-nitrosomethylamino)-1-(3-pyridyl)butan-1-one [PMID 16671086]; 4-hydroxynon-2-enal [PMID 16337876]; 4-nonylphenol [PMID 23626723]; 4-tert-octylphenol [PMID 23626723, 32466334]; 9-cis-retinoic acid [PMID 16280361]; Aflatoxin B2 alpha [PMID 30157460]; Arsenic [PMID 25304211]; BAPTA [PMID 21443188]; Bardoxolone methyl [PMID 28790194]; CGP 52608 [PMID 28238834]; Dasatinib [PMID 20579391]; FR900359 [PMID 37730182]; FREE Fe [PMID 33285147]; GW 1929 [PMID 20032081].
CACNA1C is affected by Ginkgolide C [PMID 18001288]; Iron [PMID 33285147]; JTE-013 [PMID 18612546]; KT 5823 [PMID 18001288]; Kukoamine B [PMID 26065936]; LY294002 [PMID 19962417, 25605016, 29061316]; Manganese; N-[2-(4-bromocinnamylamino)ethyl]isoquinoline-5-sulfonamide [PMID 12164941, 16671086, 19654912, 30269738]; N-methyl-4-phenylpyridinium [PMID 24269647]; N-methyl-D-aspartic acid [PMID 26065936]; Nicotine [PMID 21113126, 25847246]; Nor-9-carboxy-delta9-THC [PMID 30521419]; Resveratrol [PMID 18222423, 20080969, 25605016]; Ro 31-8220 [PMID 16280361, 22138297]; Rosiglitazone [PMID 15908479, 20032081]; SB 203580 [PMID 12660819, 22138297, 25605016, 28049186, 28601556]; SB 415286 [PMID 23292070]; SB-202190 [PMID 21333516, 23288922, 34963561]; TDZD-8 [PMID 24824809]; U0126 [PMID 16280361, 17003459]; Ursonic acid [PMID 31790661]; Xamoterol [PMID 16671086]; acrolein [PMID 16337876, 31639409]; aflatoxin B1 [PMID 27153756, 30157460, 32234424]; all-trans-retinoic acid [PMID 16280361].
CACNA1C is affected by all-trans-retinol [PMID 16280361, 16510265]; anandamide [PMID 30610963]; anthra[1,9-cd]pyrazol-6(2H)-one [PMID 25605016]; astragaloside IV [PMID 33285147]; atenolol [PMID 16671086]; benzo[a]pyrene [PMID 22316170, 27901495, 30157460]; benzo[e]pyrene [PMID 30157460]; bilobalide [PMID 18001288]; bisphenol A [PMID 15642633, 17989879, 19654912, 20096755, 21813366, 26060449 and 8 more]; bucladesine [PMID 12164941, 36565944]; butanal [PMID 26079696]; cadmium atom [PMID 14499349, 35301059, 36321828, 37325564]; cadmium dichloride [PMID 22521884, 25786521, 27884605]; caffeine [PMID 35688186]; cannabidiol [PMID 28601556]; cilostazol [PMID 12807996]; colforsin daropate hydrochloride [PMID 10908723, 15522277, 15725338, 17141199, 17460731, 17680988 and 8 more]; cordycepin [PMID 30269738]; coumarin [PMID 35688186]; crizotinib [PMID 23707608]; daunorubicin [PMID 34963561]; deferiprone [PMID 33285147]; dexamethasone [PMID 16239108]; dieldrin [PMID 31068361]; dorsomorphin [PMID 23466342, 32347098].
CACNA1C is affected by doxorubicin [PMID 29803840]; doxycycline [PMID 36565944]; ethanol [PMID 19332462, 33516933]; ethylene glycol bis(2-aminoethyl)tetraacetic acid [PMID 21443188]; ezogabine [PMID 28641963]; formaldehyde [PMID 22138297]; fulvestrant [PMID 31601247]; gallic acid [PMID 29061316]; gallocatechin [PMID 29061316]; glycyrrhizinic acid [PMID 29452068]; histamine [PMID 29452068]; hydrogen peroxide [PMID 20302854, 29061316]; hydroquinone [PMID 23288922]; isotretinoin [PMID 16280361]; ketoconazole [PMID 12164941]; lead(0) [PMID 28903495]; linsidomine [PMID 17551092]; lipopolysaccharide [PMID 22952890, 30269738]; lithium chloride [PMID 18830594]; malathion [PMID 37047231]; menadione [PMID 19082730]; methapyrilene [PMID 30157460]; methotrexate [PMID 21678067, 24449571, 25575725]; methylmercury chloride [PMID 36565944]; mycophenolic acid [PMID 20302854].
CACNA1C is affected by nefazodone [PMID 26821276]; nifedipine [PMID 20128810]; okadaic acid [PMID 34963561]; paxilline [PMID 12807996]; peroxynitrous acid [PMID 17551092, 20128810]; phorbol 13-acetate 12-myristate [PMID 10601319, 19282384, 20032081, 21047949, 31068361]; platycodin D [PMID 21995379]; potassium chloride [PMID 20128810]; prostaglandin E2 [PMID 12164941]; quercetin [PMID 18001288]; rubimaillin [PMID 23466342]; selumetinib [PMID 31790661]; simvastatin [PMID 20191585]; sodium arsenite [PMID 12660819, 14523996, 19082730, 21776218, 27884605, 28589171 and 1 more]; sphingosine 1-phosphate [PMID 18612546]; staurosporine [PMID 18001288]; sunitinib [PMID 23707608, 31533062]; suramin [PMID 18612546]; tert-butyl hydroperoxide [PMID 17003459]; torcetrapib [PMID 20498617]; trichloroethene [PMID 25847060]; troglitazone [PMID 15908479]; tyrphostin AG 1478 [PMID 16671086]; valproic acid [PMID 29154799, 29501571]; wortmannin [PMID 15608143, 23626723].
CACNA1C is affected by zebularine [PMID 18830594]; zinc sulfate [PMID 21333516].
CACNA1C is in a complex with CACNA2D4; CACNB3; RORA.